Ortholog: DET1- and DDB1-associated protein 1
KEGG ortholog K11792
Symbol: DDA1

[Functional classification]
- KEGG Orthology (KO) > Brite Hierarchies > Protein families: genetic information processing > Ubiquitin system
- Ubiquitin system > Ubiquitin ligases (E3) > Multi subunit type E3 > Cul4 complex > Target recognizing subunit (DCAF)

[Genes in model organisms]
- Homo sapiens (human): DDA1
- Mus musculus (house mouse): Dda1
- Drosophila melanogaster (fruit fly): CG31855
- Arabidopsis thaliana (thale cress): AT5G41560
- Rattus norvegicus (rat): Dda1
- Danio rerio (zebrafish): dda1
- Oryza sativa japonica (Japanese rice): 4331465

[References]
- Pick E et al. Mammalian DET1 regulates Cul4A activity and forms stable complexes with E2 ubiquitin-conjugating enzymes. Mol Cell Biol 27:4708-19 (2007) doi:10.1128/MCB.02432-06
